Pathway: NAD(+) biosynthesis
Organism: Ligilactobacillus salivarius (strain UCC118) (Lactobacillus salivarius)

Class: Cofactor biosynthesis

Sub-pathway: NAD(+) from deamido-NAD(+) (ammonia route)
Step 1 of 1: NH(3)-dependent NAD(+) synthetase, gene nadE (LSL_1260), UniProt Q1WSR2, EC 6.3.1.5
  deamido-NAD(+) + NH4(+) + ATP = AMP + diphosphate + NAD(+) + H(+) [RHEA:21188]
  Function: Catalyzes the ATP-dependent amidation of deamido-NAD to form NAD. Uses ammonia as a nitrogen source.
  Evidence for the pathway: by sequence model
